PIK3CD (Homo sapiens): relations recorded in HumanCyc
These relations were computed from reaction records, so a cited paper may support only one of the underlying steps.

PIK3CD catalyses a step that precedes the step catalysed by INPP5E [PMID 2174051, 7624799, 7713498, 8246984, 9113989, 10358929 and 3 more]; INPP5F [PMID 9113989, 11274189].